Cetraxate
KEGG drug group DG01870

## Class
  Gastrointestinal agent
  DG01975  Agents for peptic ulcer
  DG02008  Gastric mucosal protectant

## Members
  D07663  Cetraxate (INN)
  D02266  Cetraxate hydrochloride (JP19/USAN)  <JP>
